Curated chemical-gene interactions, Comparative Toxicogenomics Database
Organism: Rattus norvegicus

The compound results in decreased activity of protein:
- Trpv1 (PMID 19553475)

Interactions in context:
- the compound inhibits the reaction [Capsaicin results in increased expression of BDKRB1 mRNA] (PMID 22264228)
- the compound inhibits the reaction [NPPA protein affects the expression of CALCA protein] (PMID 17522345)
- the compound inhibits the reaction [glyceryl 2-arachidonate promotes the reaction [INS1 protein results in increased uptake of Deoxyglucose]] (PMID 31408376)
- the compound inhibits the reaction [NPPA protein affects the activity of MPO protein] (PMID 17522345)
- the compound inhibits the reaction [NPPA protein affects the expression of TNF protein] (PMID 17522345)
- the compound inhibits the reaction [Acrylamide analog inhibits the reaction [Protons results in increased activity of TRPV1 protein]] (PMID 16135784)
- the compound inhibits the reaction [benzimidazole analog inhibits the reaction [Protons results in increased activity of TRPV1 protein]] (PMID 16135784)
- the compound inhibits the reaction [Calcium Chloride results in increased activity of TRPV1 protein] (PMID 19553475)
- the compound inhibits the reaction [Capsaicin results in increased activity of TRPV1 protein] (PMID 16135784)
- the compound inhibits the reaction [N-(4-tert-butylphenyl)-4-(3-chloropyridin-2-yl)tetrahydropyrazine-1(2H)-carboxamide inhibits the reaction [Protons results in increased activity of TRPV1 protein]] (PMID 16135784)
- the compound inhibits the reaction [resiniferatoxin affects the reaction [[Sodium Chloride co-treated with benzamil] results in increased activity of TRPV1 protein]] (PMID 19553475)

Effects on cell and tissue processes:
- the compound inhibits the reaction [natakalim affects cellular calcium ion homeostasis], in Arterioles, Endothelial Cells (PMID 26188291)
- the compound inhibits the reaction [natakalim results in increased nitric oxide biosynthetic process], in Arterioles, Endothelial Cells (PMID 26188291)

Compound: N-(3-methoxyphenyl)-4-chlorocinnamanilide (MeSH C477659)
